Ccdc24 (MGI:MGI:2685874)
GO-CAM causal activity model. Organism: Mus musculus.

Annotated activities:
- Ccdc24 acts causally upstream of or within blastocyst hatching [PMID 27869233]
- Ccdc24 has no recorded molecular function [GO_REF:0000015]
Other statements:
- Ccdc24 has no recorded location [GO_REF:0000015]